Chalcone (cpd01052) in ModelSEED biochemistry

formula C15H12O, charge 0, mass 208.0; SMILES O=C(/C=C/c1ccccc1)c1ccccc1; InChIKey DQFBYFPFKXHELB-VAWYXSNFSA-N

Synonyms: (E)-3-phenyl-1-phenylprop-2-en-1-one; (E)-chalcone; 1,3-Diphenyl-2-Propen-1-one; 1,3-Diphenyl-2-propen-1-one; 1,3-diphenyl-2-propen-1-one; trans-chalcone; Benzylideneacetophenone; C15589

KEGG C01484, C15589; MetaCyc CHALCONE-CMPD

Consumed in:
- Chalcone => Flavanone (rxn05083, EC 5.5.1.6)
- Chalcone => (2S)-Flavanone (rxn15672, EC 5.5.1.6)
- Pyruvate + H+ + Chalcone => CO2 + (R)-1,3-diphenyl-pentane-1,4-dione (rxn40519, EC 2.2.1.12)